# 5-Oxoprolinase Deficiency (SMP0000500, PW000476)

Organism: Homo sapiens
Category: Metabolite Pathway / Disease

## Reactions and transport
1. Transport: Glutathione [Mitochondrion] => Glutathione [Cytoplasm]
2. Hydrogen peroxide + 2 Glutathione => 2 Water + Oxidized glutathione; enzyme: Glutathione peroxidase 1 (GPX1); EC 1.11.1.9; in Cytoplasm
3. Oxidized glutathione + NADPH <=> 2 Glutathione + NADP; enzyme: Glutathione reductase, mitochondrial (GSR); EC 1.8.1.7; in Mitochondrion
4. Glutathione + Bromomethane => S-(methyl)glutathione + Hydrogen bromide; enzyme: Glutathione S-transferase omega-2 (GSTO2); in Cytosol
5. S-(methyl)glutathione + Water => Methyl-S-Cysteinylglycine + L-Glutamic acid; enzyme: Gamma-glutamyltransferase 6 (GGT6); in Cytosol
6. Methyl-S-Cysteinylglycine + Water => Methyl-S-cystein + Glycine; enzyme: Caspase-7 (CASP7), Aminopeptidase N (ANPEP); EC 3.4.11.2; in Cytosol
7. Glycine + Adenosine triphosphate + γ-Glutamylcysteine => Adenosine diphosphate + Phosphoric acid + Glutathione; enzyme: Glutathione synthetase (GSS); EC 6.3.2.3; in Cytoplasm
8. Glutathione + L-amino acid => Cysteinylglycine + (5-L-Glutamyl)-L-amino acid; enzyme: Gamma-glutamyltransferase 6 (GGT6); in Cell Membrane
9. (5-L-Glutamyl)-L-amino acid => L-amino acid + Pyroglutamic acid; enzyme: Gamma-glutamylcyclotransferase (GGCT); EC 2.3.2.4; in Cytosol
10. Adenosine triphosphate + Pyroglutamic acid + 2 Water => Adenosine diphosphate + Phosphoric acid + L-Glutamic acid; enzyme: 5-oxoprolinase (OPLAH); EC 3.5.2.9; in Cytosol
11. Cysteinylglycine + Water => L-Cysteine + Glycine; enzyme: Aminopeptidase N (ANPEP), Caspase-7 (CASP7); EC 3.4.11.2; in Cytosol
12. L-Cysteine + Adenosine triphosphate + L-Glutamic acid => Adenosine diphosphate + Phosphoric acid + γ-Glutamylcysteine; enzyme: Glutamate--cysteine ligase (GCLM, GCLC); EC 6.3.2.2; in Cytosol
13. γ-Glutamylcysteine => L-Cysteine + Pyroglutamic acid; enzyme: Gamma-glutamylcyclotransferase (GGCT); EC 2.3.2.4; in Cytosol

## Linked pathways
Cysteine Metabolism (SMP0000013) via L-Cysteine; Taurine and Hypotaurine Metabolism (SMP0000021) via L-Cysteine; Glutamate Metabolism (SMP0000072) via L-Glutamic acid

## Proteins
Caspase-7 (CASP7, P55210); Glutathione synthetase (GSS, P48637); 5-oxoprolinase (OPLAH, O14841); Gamma-glutamyltransferase 6 (GGT6, Q6P531); Glutamate--cysteine ligase regulatory subunit (GCLM, P48507); Glutamate--cysteine ligase catalytic subunit (GCLC, P48506); Gamma-glutamylcyclotransferase (GGCT, O75223); Aminopeptidase N (ANPEP, P15144); Glutathione reductase, mitochondrial (GSR, P00390); Glutathione S-transferase omega-2 (GSTO2, Q9H4Y5); Glutathione peroxidase 1 (GPX1, P07203)

## Metabolites
(5-L-Glutamyl)-L-amino acid; Adenosine diphosphate; Adenosine triphosphate; Bromomethane; Cysteinylglycine; Glutathione; Glycine; Hydrogen bromide; Hydrogen peroxide; L-Cysteine; L-Glutamic acid; L-amino acid; Methyl-S-Cysteinylglycine; Methyl-S-cystein; NADP; NADPH; Oxidized glutathione; Phosphoric acid; Pyroglutamic acid; S-(methyl)glutathione; Water; γ-Glutamylcysteine

## Description
5-Oxoprolinase deficiency, also called OPLAHD, is a rare inborn error of metabolism (IEM) and autosomal recessive disorder of glutathione metabolism caused by a defective 5-oxoprolinase. 5-Oxoprolinase catalyzes the conversion of 5-oxoproline into glutamate which is an important neurotransmitter. This disorder is characterized by a large accumulation of 5-oxoproline in the urine. Symptoms of the disorder include enterocolitis, mental retardation, kidney stone formation, and hypoglycemia. 5-Oxoprolinase deficiency has been reported in approximately 8 people.

## References
PMID 21651516, PMID 25129617, PMID 4514988, PMID 22995213, PMID 9875551, PMID 3890714, PMID 18796312, PMID 3053703, PMID 23206830, PMID 7646467, PMID 19672693, PMID 14702039, PMID 15489334, PMID 18357469